Type: synthetic organic

Targets:
1. 5-HT1B receptor [HTR1B] (agonist, partial agonist; pKd 8.5; human; PMID 10193663)
2. 5-HT1D receptor [HTR1D] (agonist, full agonist; pKd 9.1; human; PMID 10193663)

Ligand: [3H]eletriptan